EC 3.7.1.5: acylpyruvate hydrolase

Reaction catalysed:
- a 3-acylpyruvate + H2O = a carboxylate + pyruvate + H(+)
Comments:
- Acts on formylpyruvate, 2,4-dioxopentanoate, 2,4-dioxohexanoate and 2,4-dioxoheptanoate.
Class: Hydrolases (EC 3.-.-.-) > Acting on carbon-carbon bonds (EC 3.7.-.-) > In ketonic substances (EC 3.7.1.-)
Rhea reactions: a 3-acylpyruvate + H2O = a carboxylate + pyruvate + H(+) (RHEA:19009)
Cofactors recorded on its proteins: Mg(2+) (6), Mn(2+) (6)

Swiss-Prot proteins (6 in 6 organisms):
- Bos taurus (Bovine): FAHD1 (Q2HJ98)
- Dictyostelium discoideum (Social amoeba): fahd1 (Q86I22)
- Homo sapiens (Human): FAHD1 (Q6P587)
- Mus musculus (Mouse): Fahd1 (Q8R0F8)
- Pongo abelii (Sumatran orangutan) (Pongo pygmaeus abelii): FAHD1 (Q5RDW0)
- Rattus norvegicus (Rat): Fahd1 (Q6AYQ8)
